PHYH (phytanoyl-CoA 2-hydroxylase)
Signalling relations curated in SPIKE. Organism: Homo sapiens.

- Interacts with: PTH2R (Y2H) [PMID 17145710, 17353931]; F8 (IP) [PMID 16189514]; ABCD3 (Y2H) [PMID 17145710, 17353931]; MAGEA11 (IP) [PMID 16189514]; WRAP73 (Y2H) [PMID 17145710, 17353931]; CSN3 (IP) [PMID 17353931]; PEX7 (IP) [PMID 16189514]; FKBP4 (IP) [PMID 16189514]; TOM1L1 (IP) [PMID 16169070]; COPS3 (Y2H) [PMID 17145710, 17353931]; RNF167 (Y2H) [PMID 17145710, 17353931]